PhoRB Two-Component Signal Transduction System, phosphate-dependent

Organism: Escherichia coli K-12 MG1655
Source: EcoCyc 27.1

Steps:
1. DNA-binding transcriptional dual regulator PhoB [cytosol] + PhoR-N-phospho-L-histidine [inner membrane] => DNA-binding transcriptional dual regulator PhoB-phosphorylated [cytosol] + sensor histidine kinase PhoR [inner membrane] (EC 2.7.99; PHOBR-RXN)
   no enzyme is linked to this step in the database
2. ATP [in] + sensor histidine kinase PhoR [membrane] => ADP [in] + PhoR-N-phospho-L-histidine [membrane] (EC 2.7.13.3; PHOR-RXN; location: inner membrane (sensu Gram-negative Bacteria))
   no enzyme is linked to this step in the database

Genes (2): phoB, phoR

Identifier: PWY0-1483
Synonyms: phosphate regulatory system; PhoRB
Pathway class: Signal transduction pathways
Evidence: experimental
References: PMID 28674072, 24204322, 30208328, 28512092, 29437726, 26015501, 23267085, 18031348, 18051755, 28097817, 30765722, 12366850, 15522865, 33172971, 34813946, 2693738

Summary:
In E. coli K-12, PhoRB is the two-component system for sensing and responding to variations in the level of extracellular inorganic phosphate (Pi). PhoRB regulates the expression of a large number of genes (the Pho regulon) which have a role in the assimilation of environmental Pi or the use of alternate phosphate sources.

PhoR is the membrane associated sensor kinase which controls activity of the cytoplasmic response regulator and transcription factor PhoB. PhoR detects Pi indirectly and its activity as a sensor kinase depends on its association with the phosphate transporter PstSCAB and/or PhoU. The exact details of this sensory mechanism remain unclear; recent reports suggest that a PhoR-PhoU complex may sense and respond to conformations of the PstSCAB reporter (see [PMID 24563032, 25953406, 29351743]). 

PhoRB signalling is a negative process - that is, activation of PhoB is the default state and excess environmental Pi is required to turn the system off. Under limiting environmental Pi, PhoR is believed to be in an active signalling conformation resulting in the phosphorylation and activation of PhoB and subsequent induction of the Pho regulon. Excess levels of Pi (>4uM) result in an inhibited form of PhoR which interferes with phosphorylation of PhoB and prevents its activity as a transcription factor.

Reviews: [PMID 31520469, 20171928, 8691745, 8432742, 1700257, 2241934, 7044214]
